C1x-C1y:*-C6a:C1y+C5x-C1y+C1y; C5x-C1y:*-*:C1x+C1x+O5x-C1x+C1y+O1a
KEGG reaction class RC03536 (atom-type changes at the reaction centre, the different atoms and the matched atoms)

[Substrate-product pairs]
- 3-Oxosteroid / 3beta-Hydroxysteroid-4alpha-carboxylate
- 4alpha-Carboxy-5alpha-cholesta-8,24-dien-3beta-ol / Zymosterone
- 3beta-Hydroxyergosta-7,24(24(1))-dien-4alpha-carboxylate / Episterone
- 4alpha-Carboxy-stigmasta-7,24(24(1))-dien-3beta-ol / Avenastenone

[Reactions]
- 3beta-Hydroxysteroid-4alpha-carboxylate + NAD+ <=> 3-Oxosteroid + NADH + CO2 + H+ (R12366)
- 3beta-Hydroxyergosta-7,24(24(1))-dien-4alpha-carboxylate + NAD+ <=> Episterone + NADH + CO2 + H+ (R12375)
- 4alpha-Carboxy-stigmasta-7,24(24(1))-dien-3beta-ol + NAD+ <=> Avenastenone + NADH + CO2 + H+ (R12376)
- 4alpha-Carboxy-5alpha-cholesta-8,24-dien-3beta-ol + NADP+ <=> Zymosterone + NADPH + H+ + CO2 (R12404)
- 3beta-Hydroxysteroid-4alpha-carboxylate + NADP+ <=> 3-Oxosteroid + CO2 + NADPH + H+ (R12406)

[Pathways]
- Steroid biosynthesis (rn00100)
- Metabolic pathways (rn01100)
- Biosynthesis of secondary metabolites (rn01110)

[Orthologs]
- sterol-4alpha-carboxylate 3-dehydrogenase (decarboxylating) [EC:1.1.1.170] (K07748)
- plant 3beta-hydroxysteroid-4alpha-carboxylate 3-dehydrogenase [EC:1.1.1.418] (K23558)
